artemisinin and arteannuin B biosynthesis

Organisms with evidence: Artemisia annua
Source: MetaCyc

Reaction steps:
1. (2E,6E)-farnesyl diphosphate => (+)-amorpha-4,11-diene + diphosphate (EC 4.2.3.24; RXN-8046)
   enzyme: amorpha-4,11-diene synthase [Artemisia annua], encoded by AMS1 (CTI12_AA415620); activated by Mn2+, Mg2+
2. (+)-amorpha-4,11-diene + oxygen + a reduced [NADPH-hemoprotein reductase] => artemisinic alcohol + an oxidized [NADPH-hemoprotein reductase] + H2O (EC 1.14.13.-; RXN-8050)
   enzyme: amorpha-4,11-diene monooxygenase, gene not recorded
   enzyme: amorpha-4,11-diene 12 monooxygenase [Artemisia annua], encoded by CYP71AV1
3. artemisinic alcohol + oxygen + a reduced [NADPH-hemoprotein reductase] => artemisinic aldehyde + 2 H2O + an oxidized [NADPH-hemoprotein reductase] (EC 1.14.13.-; RXN-8051)
   enzyme: artemisinic alcohol monooxygenase, gene not recorded (protein amorpha-4,11-diene monooxygenase)
   enzyme: artemisinic alcohol monooxygenase [Artemisia annua], encoded by CYP71AV1
4. artemisinic aldehyde + NADPH + H+ => (11R)-dihydroartemisinic aldehyde + NADP+ (EC 1.3.1.92; RXN-8053)
   enzyme: artemisinic aldehyde Δ11(13)-reductase [Artemisia annua], encoded by DBR2 (C5H429); located in cytosol
5. (11R)-dihydroartemisinic aldehyde + a reduced [NADPH-hemoprotein reductase] + oxygen => dihydroartemisinate + an oxidized [NADPH-hemoprotein reductase] + H2O + H+ (EC 1.2.1.-; RXN-8055)
   enzyme: dihydroartemisinic aldehyde oxidase, gene not recorded (protein amorpha-4,11-diene monooxygenase)
   enzyme: dihydroartemisinic aldehyde oxidase [Artemisia annua], encoded by CYP71AV1
6. dihydroartemisinate + oxygen => dihydroartemisinic acid hydroperoxide (RXN-8056; spontaneous)
7. dihydroartemisinic acid hydroperoxide + oxygen + H+ => artemisinin + H2O (RXN-8058; spontaneous)
8. artemisinic aldehyde + a reduced [NADPH-hemoprotein reductase] + oxygen => artemisinate + an oxidized [NADPH-hemoprotein reductase] + H2O + H+ (RXN-12314)
   enzyme: artemisinic aldehyde monooxygenase, gene not recorded (protein amorpha-4,11-diene monooxygenase)
   enzyme: artemisinic aldehyde monooxygenase [Artemisia annua], encoded by CYP71AV1
   follows step 3
9. artemisinate + oxygen + H+ => (-)-arteannuin B + H2O (RXN-20257; spontaneous)

Genes (3): AMS1, CYP71AV1, DBR2

Identifier: PWY-5195
Pathway class: Sesquiterpene Lactone Biosynthesis
Linked pathways: (2E,6E)-farnesyl diphosphate -> trans, trans-farnesyl diphosphate biosynthesis
Expected taxonomic range: Artemisia
Expected taxonomic range: Ranunculaceae
References: PMID 12709893, 15678372, 10626375, 11185551, 16075280, 11032404, 15797234, 16122816, 16458889, 9037139, 11289612, 10096851, 10479327, 10371589, 2255584

Summary:
General Background

Artemisinin, a sesquiterpene lactone with an endoperoxide bridge belongs to one of the most potent antimalarial drugs [PMID 2255584, 12709893]. Every year, malaria affects 300-500 million people worldwide accounting for about 2 million fatal infections caused by the protozoa Plasmodium falciparum that is carried by mosquitoes of the genus Anopheles [PMID 10371589]. Artemisia annua (sweet wormwood) is the only plant that contains artemisinin in an amount (0.01-0.8% dry weight) that allows commercially exploitation. Artemsinin and derivatives are particularly effective in treatments of multidrug-resistant malaria replacing other drugs of natural sources that have become ineffective [PMID 9037139].

In addition, artemisinin also shows antiviral activity and has been successfully tested as a treatment against hepatitis B virus (HBV) [PMID 16122816]. Dihydroartemisinin has recently been reported to possess angiogenic activity. The advantage of artemisinin and derivatives lies in their proven low toxicity which makes the compounds useful for the chemotherapeutic treatment of human diseases such as chronic myeloid leukemia (CML) [PMID 16075280].

However, on a global scale the yield of artemsisinin extracted from Artemisia annua cannot accommodate the demand for the relevant people in the third world. Research had been focused on improving the production of the drug in Artemisia annua cell lines or breeding of high artemisinin yielding plants. However, this approach has not been successful and the scientific effort has now shifted towards the elucidation of the pathway to find and genetically engineer the enzymes responsible for the rate-limiting steps in this pathway [PMID 12709893].

About This Pathway

The growing demand for artemisinin and derivatives and the failure to achieve a better yield through more conservative approaches has led to an intensified research to understand the biosynthetic pathway and the characterization of the involved enzymes. The sesquiterpene lactone artemisinin derives from (2E,6E)-farnesyl diphosphate (FDP), a ubiquitous precursor for the formation of olefinic sesquiterpene skeletons. The biosynthesis of sesquiterpenes starts with the cyclization of FDP catalyzed by sequiterpene synthases, which can lead to a remarkable diversity of more than 300 types of cyclic sesquiterpenes [McCarvey95]. The first committed step in the biosynthetic route towards artemisinin is the cyclization of (2E,6E)-farnesyl diphosphate to form amorpha-4,11-diene. The enzyme catalyzing that reaction (amorpha-4,11-diene synthase) has been isolated, cloned and biochemical characterized from Artemisia annua [PMID 10626375, 11185551, 11289612, 11032404, 15797234].

The other steps of the pathway are less well characterized. However, the metabolic sequence leading from amorpha-4,11-diene to artemisinin has been identified based upon the analysis of intermediates and corresponding enzyme activities [PMID 15678372]. The formation of artemisinic alcohol from amorpha-4,11-diene is catalyzed by a multifunctional Cytochrome P450 dependent monooxygenase [PMID 16458889] which can further oxidize artemisinic alcohol to artemisinic aldehyde and convert the aldehyde to artemisinate. The possible further conversation from there to artemisinin has not yet reported and remains to be shown. The involvement of (11R)-dihydroartemisinic aldehyde and dihydroartemisinate in the pathway has been demonstrated and the first step, i.e. the formation of (11R)-dihydroartemisinic aldehyde from artemisinic aldehyde has been attributed to the catalytic activity of a dehydrogenase [PMID 15678372]. The final steps forming artemisinin from dihydroartemisinate are non-enzymatical, most probably photochemical conversions [PMID 10096851, 10479327].
